1,6-Anhydro-beta-D-glucose (cpd23643) in ModelSEED biochemistry

formula C6H10O5, charge 0, mass 162.0; SMILES O[C@@H]1[C@@H](O)[C@@H]2OC[C@@H](O2)[C@H]1O; InChIKey TWNIBLMWSKIRAT-VFUOTHLCSA-N

Synonyms: (1R,2S,3S,4R,5R)-6,8-dioxabicyclo[3.2.1]octane-2,3,4-triol; 1,6-Anhydro-beta-glucopyranose; 1,6-Anhydroglucose; 1,6-anhydro-beta-D-glucopyranose; 1,6-anhydro-beta-glucopyranose; Glucosan; Leucoglucosan; leucoglucosan

MetaCyc CPD-12923; ChEBI 30997

Formed in:
- H2O [inside] + ATP [inside] + 1,6-Anhydro-beta-D-glucose [outside] => ADP [inside] + Phosphate [inside] + H+ [inside] + 1,6-Anhydro-beta-D-glucose [inside] (rxn18404, EC 3.6.3.17)
- H2O + cellobiosan => D-Glucose + 1,6-Anhydro-beta-D-glucose (rxn60318)
Consumed in:
- H2O + ATP + 1,6-Anhydro-beta-D-glucose <=> ADP + H+ + D-glucose-6-phosphate (rxn41002, EC 2.7.1.M14)
- NAD + 1,6-Anhydro-beta-D-glucose <=> NADH + H+ + 3-dehydrolevoglucosan (rxn55249)